Type: protein
Organism: Homo sapiens

Curated causal relations that act on it:
1. IST1 (IST1 homolog) up-regulates the activity of [this protein] by relocalization.
  Evidence (PMID 23897888; Homo sapiens, HeLa cell): Our results suggest that inclusion of IST1 into the ESCRT complex allows recruitment of [this protein] to promote fission of recycling tubules from the endosome. Thus, we reveal a novel cellular role for MT severing and identify a mechanism by which endosomal recycling can be coordinated with the degradative machinery.
2. NRF1 (Nuclear respiratory factor 1) increases the expression of [this protein] by transcriptional regulation (indirect).
  Evidence (PMID 22574173; Homo sapiens): we demonstrate that [this protein] transcription is positively regulated by NRF1 and SOX11.
3. SOX11 (Transcription factor SOX-11) increases the expression of [this protein] by transcriptional regulation (indirect).
  Evidence (PMID 22574173; Homo sapiens): we demonstrate that [this protein] transcription is positively regulated by NRF1 and SOX11.

Regulated entity: SPAST
Identifier: Q9UBP0
Protein name: Spastin